SynGO synapse annotation of Cadps2
GO-CAM causal activity model. Organism: Mus musculus.
Rationale: Pre-embedding immunoelectron microscopy (EM) using a rabbit polyclonal anti-CAPS-2 antibody (anti-a1803/CAPS2 amino acids 18-89) generated in the study. No CAPS-2 KO were used to test antibody specificity for immuno-EM. 31/5/2017 Pim - The included immuno-EM pictures show much more detailed location on predantly non-specified presynaptic vesicular structures which are not SVs (for which SynGO has no term) but also on the presynaptic plasma membrane and in the dendritic spine. Since the majority of the protein is in the presynapse and the authors fail to address the nature of the presynaptic vesicle I agree to the term "presynapse".. Experimental description: M&M: For electron microscopy of paraformaldehyde-fixed sections, wild-type and CAPS2-/- mice (P15 and P84) were deeply anesthetized with ether and perfused for 15 min with freshly prepared 2% glutaraldehyde and 2% PFA in 0.1 m PB.
Gene products: Cadps2

Annotated activities:
1. activity of Cadps2 [PMID 14715936]
   occurs in: presynapse (part of parallel fiber to Purkinje cell synapse) [PMID 14715936]